Reaction: O2 + 1-(3-Methoxy-4-hydroxy)-2-(2-methoxyphenoxy)-1,3-dihydroxypropane <-> Unknown + 2 H2O + 4-Hydroxy-3-methoxy-benzaldehyde (SABIO-RK)

Amycolatopsis sp.: laccase (EC 1.10.3.2), J9PBQ8. Source: Roles of small laccases from Streptomyces in lignin degradation (PMID 24870309).
  O2 + 1-(3-Methoxy-4-hydroxy)-2-(2-methoxyphenoxy)-1,3-dihydroxypropane => H2O + Unknown + 4-Hydroxy-3-methoxy-benzaldehyde; cofactor Cu2+; rate law Michaelis-Menten; recombinant; pH 8, 25 °C; concentration(1-(3-Methoxy-4-hydroxy)-2-(2-methoxyphenoxy)-1,3-dihydroxypropane) 0.001 to 0.1 M, kcat/Km(1-(3-Methoxy-4-hydroxy)-2-(2-methoxyphenoxy)-1,3-dihydroxypropane) 1.333 ± 0.1667 M^-1 s^-1, concentration(unknown compound) 2e-05 to 3e-05 M, kcat 0.1667 ± 0.01667 s^-1, Km(1-(3-Methoxy-4-hydroxy)-2-(2-methoxyphenoxy)-1,3-dihydroxypropane) 0.133 ± 0.007 M
Streptomyces coelicolor: laccase (EC 1.10.3.2), SCO6712 (Q9XAL8). Source: Roles of small laccases from Streptomyces in lignin degradation (PMID 24870309).
  O2 + 1-(3-Methoxy-4-hydroxy)-2-(2-methoxyphenoxy)-1,3-dihydroxypropane => H2O + Unknown + 4-Hydroxy-3-methoxy-benzaldehyde; cofactor Cu2+; rate law Michaelis-Menten; recombinant; pH 8, 25 °C; kcat/Km(1-(3-Methoxy-4-hydroxy)-2-(2-methoxyphenoxy)-1,3-dihydroxypropane) 4.167 ± 0.1667 M^-1 s^-1, concentration(1-(3-Methoxy-4-hydroxy)-2-(2-methoxyphenoxy)-1,3-dihydroxypropane) 0.001 to 0.1 M, concentration(unknown compound) 2e-05 to 3e-05 M, kcat 0.4333 ± 0.03333 s^-1, Km(1-(3-Methoxy-4-hydroxy)-2-(2-methoxyphenoxy)-1,3-dihydroxypropane) 0.102 ± 0.014 M
Streptomyces lividans: laccase (EC 1.10.3.2), D6EFA0. Source: Roles of small laccases from Streptomyces in lignin degradation (PMID 24870309).
  O2 + 1-(3-Methoxy-4-hydroxy)-2-(2-methoxyphenoxy)-1,3-dihydroxypropane => 4-Hydroxy-3-methoxy-benzaldehyde + Unknown + H2O; cofactor Cu2+; rate law Michaelis-Menten; recombinant; pH 8, 25 °C; kcat 0.4833 ± 0.05 s^-1, kcat/Km(1-(3-Methoxy-4-hydroxy)-2-(2-methoxyphenoxy)-1,3-dihydroxypropane) 4 ± 0.3333 M^-1 s^-1, concentration(1-(3-Methoxy-4-hydroxy)-2-(2-methoxyphenoxy)-1,3-dihydroxypropane) 0.001 to 0.1 M, concentration(unknown compound) 2e-05 to 3e-05 M, Km(1-(3-Methoxy-4-hydroxy)-2-(2-methoxyphenoxy)-1,3-dihydroxypropane) 0.12 ± 0.017 M
Streptomyces viridosporus: laccase (EC 1.10.3.2), J9PBR2. Source: Roles of small laccases from Streptomyces in lignin degradation (PMID 24870309).
  1-(3-Methoxy-4-hydroxy)-2-(2-methoxyphenoxy)-1,3-dihydroxypropane + O2 => 4-Hydroxy-3-methoxy-benzaldehyde + Unknown + H2O; cofactor Cu2+; rate law Michaelis-Menten; recombinant; pH 8, 25 °C; kcat/Km(1-(3-Methoxy-4-hydroxy)-2-(2-methoxyphenoxy)-1,3-dihydroxypropane) 4.5 ± 0.3333 M^-1 s^-1, Km(1-(3-Methoxy-4-hydroxy)-2-(2-methoxyphenoxy)-1,3-dihydroxypropane) 0.143 ± 0.01 M, kcat 0.65 ± 0.03333 s^-1, concentration(unknown compound) 2e-05 to 3e-05 M, concentration(1-(3-Methoxy-4-hydroxy)-2-(2-methoxyphenoxy)-1,3-dihydroxypropane) 0.001 to 0.1 M